Organism: Sinorhizobium fredii (strain NBRC 101917 / NGR234)

Sub-pathway: pyruvate from D-glyceraldehyde 3-phosphate
Step 2 of 5: Phosphoglycerate kinase, gene pgk (NGR_c28090), UniProt C3MIJ2, EC 2.7.2.3
  (2R)-3-phosphoglycerate + ATP = (2R)-3-phospho-glyceroyl phosphate + ADP [RHEA:14801]
  Location: Cytoplasm
  Evidence for the pathway: by sequence model
Step 3 of 5: 2,3-bisphosphoglycerate-dependent phosphoglycerate mutase, gene gpmA (NGR_c34890), UniProt C3MBY8, EC 5.4.2.11
  (2R)-2-phosphoglycerate = (2R)-3-phosphoglycerate [RHEA:15901]
  Function: Catalyzes the interconversion of 2-phosphoglycerate and 3-phosphoglycerate.
  Evidence for the pathway: by sequence model
Step 4 of 5: Enolase, gene eno (NGR_c12800), UniProt C3MBJ9, EC 4.2.1.11
  (2R)-2-phosphoglycerate = phosphoenolpyruvate + H2O [RHEA:10164]
  Cofactors: Mg(2+)
  Location: Cytoplasm. Secreted. Cell surface
  Evidence for the pathway: by sequence model

Pathway: glycolysis (carbohydrate degradation) in Sinorhizobium fredii (strain NBRC 101917 / NGR234).
